Automatic matches of the figure's words to Homo sapiens gene names (unchecked): INS, IRS1, PTEN, PDK1

Caption: Insulin signaling pathway schematic. Insulin binds to the extracellular IR domain, inducing autophosphorylation of the intracellular domain, leading to recruitment and phosphorylation of IRS1. Regulatory subunit of PI3K, p85α, gets recruited to the bound IRS1, and activates the catalytic subunit, p110. Active PI3K converts PIP2 into PIP3 thereby recruiting PDK1 and Akt, resulting in phosphorylation of Akt on Thr308. Full activation of Akt occurs after phosphorylation on Ser473 by mTORC2. Active Akt inhibits GSK3β by Ser9 phosphorylation, therefore relieving the inhibition on Glycogen synthase (GS). Active Akt also leads to translocation of the glucose transporter GLUT4 from intracellular pools towards the membrane, where it allows glucose uptake. The stress response proteins, JNK and p38 MAPK, are activated by mitochondrial-generated ROS and result in inhibition of the insulin signaling pathway. Schematic created by Rabab Al-Lahham in BioRender.com
Paper: Tau Loss of Function, by Deletion or Aggregation, Contributes to Peripheral Insulin Resistance. Rabab Al-Lahham, et al. J Alzheimers Dis. 2023 Aug 22;95(3):NA. PMC10578286, F1
Pathway figure: Insulin signaling pathway schematic
